VSX2 (visual system homeobox 2)
Signalling relations curated in SPIKE. Organism: Homo sapiens.

- Upstream: MITF inhibits (-) VSX2 by transcription regulation. In optic vesicle [Rowan 2004, PMID 15459106] [Nguyen 2000, PMID 10903182] [Horsford 2005, PMID 15576400]
- Upstream: SIX3 activates (+) VSX2 by transcription regulation [Liu 2010, PMID 20890044]
- Upstream: LHX2 activates (+) VSX2 by transcription regulation. In the optic cup [Yun 2009, PMID 19906857]
- Downstream: VSX2 inhibits (-) MITF by transcription regulation. In the optic vesicle [Rowan 2004, PMID 15459106] [Horsford 2005, PMID 15576400] [Nguyen 2000, PMID 10903182]